dpr5
Organism: Drosophila melanogaster

Ligands in cell-cell communication lists:
DIP-eta: listed by FlyPhoneDB2; other; high rank; annotation
DIP-iota: listed by FlyPhoneDB2; other; high rank; annotation
DIP-theta: listed by FlyPhoneDB2; other; high rank; annotation